RMND5B (required for meiotic nuclear division 5 homolog B (S. cerevisiae))
Signalling relations curated in SPIKE. Organism: Homo sapiens.

- Interacts with: SMAD4 (Y2H) [PMID 15231748]; EWSR1 (Y2H) [PMID 16189514, 17145710]